Candidate Homo sapiens genes, from OCR of the figure and alias matching: TYK2, JAK1, STAT2, IRF9, IFITM3, RNASEL, OASL, ISG20, AN

Caption: The role of IFN β in antiviral activity. 1, The IFN binds the IFNAR on the cell surface and initiates the JAK-STAT signaling pathway inducing ISGS which encodes IFITM, PAI-1, OASL, ZAP and ISG20, etc.; 2, PAI-1 inhibits TMPRSS2 that cleaves ACE-2 bound spike protein of SARS- COV-2; 3, IFITM3 inhibits the viral ssRNA release into the cytoplasm through endosome and initiates lysosomal degradation of the virus; 4, OAS activates RNase L that effectively degrades viral RNA; 5, ZAP senses and attaches to viral RNA, followed by recruiting RNA exosome that eventually degrades viral RNA; 6, The ISG20 inhibits viral replication by impairing protein translation. IFITM 3, interferon-induced transmembrane protein 3; PAI-1, plasminogen activator inhibitor; CTSB/L cathepsin B/L; ssRNA, single-stranded RNA; PKR, protein kinase R; OASL, 2′-5′-oligoadenylate synthetase like; IKK, IκB kinase complex; NF κB, nuclear factor kappa-light-chain-enhancer of an activated B cell; eIFα2, eukaryotic initiation factor α 2; IFN β, interferon β; IFNAR, interferon-alpha/beta receptor; Jak 1, Janus kinase 1; Tyk 2, tyrosine kinase 2; STAT 1 and 2, signal transducer and activator of transcription 1 and 2; IRF 9, interferon regulatory factor 9.
Paper: Interferon β, an enhancer of the innate immune response against SARS-CoV-2 infection. Suresh Kumar Kali, et al. Microb Pathog. 2021 Sep;158:105105-105105. PMC8302486, F3
Pathway figure: Interferon B, an enhancer of the innate immune response against SARS-CoV-2 infection
